DNAJB14 (Homo sapiens): relations recorded in Comparative Toxicogenomics Database
Pathway Commons computed the links between genes from records about chemicals. Many just mean that two genes share a chemical or a treatment in the cited papers.

DNAJB14 has its state changed by AQP7 [PMID 11972053, 32406909]; AQP9 [PMID 11972053, 19341753, 32406909]; AS3MT [PMID 28537708, 32406909]; CTSL [PMID 23968587, 32406909]; GSTO1 [PMID 16930657, 32406909]; PNP [PMID 12928150, 19248796, 32406909]; SLCO1B1 [PMID 16479312, 32406909].
DNAJB14 is affected by 2,3,7,8-tetrachlorodibenzodioxine [PMID 29704546]; 2-methylcholine [PMID 21179406]; CH-223191 [PMID 29704546]; Delta(9)-tetrahydrocannabinol [PMID 16597638]; Gold [PMID 25523186]; Resveratrol [PMID 23557933]; aflatoxin B1 [PMID 21641981]; aristolochic acid A [PMID 33212167]; arsenite(3-) [PMID 32406909]; benzo[a]pyrene [PMID 27901495]; benzo[a]pyrene diol epoxide I [PMID 20018196]; bisphenol A [PMID 31601247]; calcitriol [PMID 21592394]; carbamazepine [PMID 24752500]; crocidolite asbestos [PMID 29523930]; diclofenac [PMID 24752500]; dicrotophos [PMID 28302478]; fenpyroximate [PMID 33512557]; fulvestrant [PMID 31601247]; perfluorooctane-1-sulfonic acid [PMID 27153767]; tebufenpyrad [PMID 33512557]; testosterone [PMID 21592394]; testosterone enanthate [PMID 17440010]; torcetrapib [PMID 23228038]; valproic acid [PMID 23179753, 25979313, 27188386].
DNAJB14 is in a complex with G3BP1.